A drug group

## Class
- Neuropsychiatric agent
- DG03085  Selective norepinephrine reuptake inhibitor (NRI)
- Gastrointestinal agent
- DG01705  Anoretic
- DG01704  Phenethylamine anorexic

This drug group is Phendimetrazine.
KEGG drug group DG01537

## Members
- D08347  Phendimetrazine (INN)
- D02080  Phendimetrazine tartrate (USP)  <US>
- D08348  Phendimetrazine hydrochloride
